FG 0041
Rattus norvegicus, Comparative Toxicogenomics Database, MeSH C533349

FG 0041 results in increased expression of protein:
- Th (PMID 19156859)
